Curated chemical-gene interactions, Comparative Toxicogenomics Database
Organism: Azumapecten farreri

Effects on cell and tissue processes:
- [sodium arsenate affects amino acid metabolic process] which results in decreased abundance of the compound, in Gills (PMID 36459772)
- [sodium arsenite affects amino acid metabolic process] which results in decreased abundance of the compound, in Gills (PMID 36459772)

Compound: Glutamic Acid (MeSH D018698)
